# The Bacterial 4 TMS Putative DMT (B-4DMT) Family (TC 9.B.148)

Transporter Classification Database family. Class 9: Incompletely Characterized Transport Systems; subclass 9.B: Putative transport proteins.

The B-4DMT family includes many small proteins, all of which have 4 TMSs per polypeptide chain. Homology with SMR-like proteins has not yet been established. Archaeal homologues may be found in the A-4DMT Family (TC# 9.B.54).